AKT2
turkey, PhosphoSitePlus kinase-substrate dataset

Notation: residue and position, then seven residues on each side, with modifiable residues in lower case

Substrates (1):
- LBR: S82 RSRsRsRsRsPGRPA (in vitro, human kinase); S80 SRRSRsRsRsRsPGR (in vitro, human kinase)
